MNXR122997: RXN-9802.c

Reaction: H(+) (MNXM1) + 16-oxohexadecanoate (MNXM6648) + NADPH (MNXM738702) = 16-hydroxyhexadecanoate (MNXM2459) + NADP(+) (MNXM5)
Mass and charge balanced.
EC numbers: 1.1.1; 1.1.1.-

The same reaction in each source database:
- MetaCyc RXN-9802: 16-hydroxypalmitate + NADP+ => 16-oxo-palmitate + NADPH + H+
- ModelSEED rxn25847 (RXN-9802.c): NADP + 16-Hydroxypalmitate = NADPH + H+ + 16-Oxo-palmitate
